Operon: polY2 to yqkC operon
Species: Bacillus subtilis 168
Database: SubtiWiki

Genes in order:
1. polY2 (BSU_23710): translesion synthesis (TLS-) DNA polymerase Y2
2. yqjX (BSU_23700): unknown
3. yqjY (BSU_23690): unknown
4. yqjZ (BSU_23680): unknown
5. yqkA (BSU_23670): unknown
6. yqkB (BSU_23660): unknown
7. yqkC (BSU_23650): unknown

Repressed by: lexA
